L-arabinose degradation via L-ribulose in Pediococcus pentosaceus (strain ATCC 25745 / CCUG 21536 / LMG 10740 / 183-1w)

Class: Carbohydrate degradation

Sub-pathway: D-xylulose 5-phosphate from L-arabinose (bacterial route)
Step 1 of 3: L-arabinose isomerase, gene araA (PEPE_0165), UniProt Q03HQ0, EC 5.3.1.4
  beta-L-arabinopyranose = L-ribulose [RHEA:14821]
  Cofactors: Mn(2+)
  Evidence for the pathway: by sequence model
